1,4-dihydroxy-2-naphthoate biosynthesis in Enterococcus faecalis (strain ATCC 700802 / V583)

Class: Quinol/quinone metabolism

Sub-pathway: 1,4-dihydroxy-2-naphthoate from chorismate
Step 2 of 7: 2-succinyl-5-enolpyruvyl-6-hydroxy-3-cyclohexene-1-carboxylate synthase, gene menD (EF_0448), UniProt Q838J9, EC 2.2.1.9
  isochorismate + 2-oxoglutarate + H(+) = 5-enolpyruvoyl-6-hydroxy-2-succinyl-cyclohex-3-ene-1-carboxylate + CO2 [RHEA:25593]
  Cofactors: Mg(2+), Mn(2+), thiamine diphosphate
  Evidence for the pathway: by sequence model
Step 4 of 7: o-succinylbenzoate synthase, gene menC (EF_0450), UniProt Q838J7, EC 4.2.1.113, 5.1.1.-
  (1R,6R)-6-hydroxy-2-succinyl-cyclohexa-2,4-diene-1-carboxylate = 2-succinylbenzoate + H2O [RHEA:10196] PMID:24872444
  Cofactors: a divalent metal cation
  Evidence for the pathway: by sequence model
Step 5 of 7: 2-succinylbenzoate--CoA ligase, gene menE (EF_0446), UniProt Q838K1, EC 6.2.1.26
  2-succinylbenzoate + ATP + CoA = 2-succinylbenzoyl-CoA + AMP + diphosphate [RHEA:17009]
  Evidence for the pathway: by sequence model
